Type: synthetic organic

Targets:
5-HT1A receptor [HTR1A] (agonist, full agonist; pKi 6.8; human; PMID 10715164)
5-HT1D receptor [HTR1D] (agonist, full agonist; pKi 6.5; human; PMID 10715164)
5-ht1e receptor [HTR1E] (agonist, full agonist; pKi 6.3; human; PMID 10715164)
5-HT5A receptor [HTR5A] (agonist, full agonist; pKi 5.3; human; PMID 10715164)
5-HT6 receptor [HTR6] (agonist, full agonist; pKi 7.8; human; PMID 10715164)
5-HT7 receptor [HTR7] (agonist, full agonist; pKi 6.5; human; PMID 10715164)

Ligand: EMDT